Left side:
- 5-aminolevulinate [5-ammoniolevulinate] (inside): CHEBI:356416; formula C5H9NO3, charge 0; SMILES [NH3+]CC(=O)CCC(=O)[O-]
Right side:
- 5-aminolevulinate [5-ammoniolevulinate] (outside): CHEBI:356416; formula C5H9NO3, charge 0; SMILES [NH3+]CC(=O)CCC(=O)[O-]
Reaction SMILES (left to right): [NH3+]CC(=O)CCC(=O)[O-]>>[NH3+]CC(=O)CCC(=O)[O-]
Status: approved, transport across a membrane, chemically balanced.

Literature: PMID:12838320, PMID:31989647

These participants make up RHEA:64816: 5-aminolevulinate(in) = 5-aminolevulinate(out)
Cross-references: Reactome R-HSA-189456.5
